A KEGG ortholog group

[Functional classification]
  KEGG Orthology (KO) > Not Included in Pathway or Brite > Unclassified: metabolism > Enzymes with EC numbers
  Enzymes > 4. Lyases > 4.2  Carbon-oxygen lyases > 4.2.3  Acting on phosphates > 4.2.3.208  this ortholog

This ortholog is verrucosan-2beta-ol synthase.
KEGG ortholog K26352
Symbol: chlTC2
EC: 4.2.3.208

[Cross-references]
  COG: COG0382

[References]
  Yang YL et al. Discovery and Characterization of a New Family of Diterpene Cyclases in Bacteria and Fungi. Angew Chem Int Ed Engl 56:4749-4752 (2017) PMID:28371074
